Dissecting Germ Cell Metabolism through Network Modeling
Dissecting Germ Cell Metabolism through Network Modeling. Leanne S. Whitmore, et al. PLoS One. 2015;10(9):e0137607. PMC4721539, F1

Reactions involved in retinoid metabolism are depicted. Exchange/sink reactions and promiscuous metabolites (e.g., energy molecules, O2, H2O) are omitted from the diagram. The rounded rectangle denotes germ cell compartment.

Possible Homo sapiens genes, matched automatically to the figure's text: CYP1A2, ABCA4, CYP26B1, RETSAT, STRA6, CES5A, PLB1, CES1, CES3, LIPE, PNLIP, LRAT, PLIN2, LDLR, PID1
Possible Mus musculus genes, matched automatically to the figure's text: Cyp1a2, Abca4, Cyp26b1, Cyp2s1, Retsat, Stra6, Ces5a, Plb1, Lipe, Pnlip, Lrat, Plin2, Ldlr, Pid1
